Regulon: IscR regulon
Species: Thiobacillus denitrificans
Database: RegPrecise 3
Biological process: Iron-sulfur cluster biogenesis
Effector: Iron-sulfur cluster redox state
Regulator family: Rrf2
Regulator locus tag: Tbd_1163
Regulog: IscR - Various betaproteobacteria
Regulator type: Transcription factor
Regulation mode: activator (repressor)
Size: 10 genes in 3 operons
Method: comparative genomics reconstruction; positions are relative to the first gene's start codon

Regulated operons:
Operon cysE
  Site: ATAGTTGACTAAAATACTCGGAAAT at -39 (score 6.5)
  cysE (Tbd_1162): Serine acetyltransferase (EC 2.3.1.30)
Operon iscR-iscS2-iscU-iscA-hscB-hscA-fdx-yfhJ
  Sites: ATAGTTGACTAAATTGCTAAGGTAA at -88 (score 6.2); ATAGTTGACTGAAATGCTCGGGAAT at -60 (score 6.5)
  iscR (Tbd_1163): Iron-sulfur cluster regulator IscR
  iscS2 (Tbd_1164): Cysteine desulfurase (EC 2.8.1.7), IscS subfamily
  iscU (Tbd_1165): Iron-sulfur cluster assembly scaffold protein IscU
  iscA (Tbd_1166): Iron binding protein IscA for iron-sulfur cluster assembly
  hscB (Tbd_1167): Chaperone protein HscB
  hscA (Tbd_1168): Chaperone protein HscA
  fdx (Tbd_1169): ferredoxin, 2Fe-2S type, ISC system
  yfhJ (Tbd_1170): putative Fe-S cluster assembly protein
Operon ydhD
  Site: ATTCCCGAGTATTCCACTCAGGTAT at -38 (score 5.1)
  ydhD (Tbd_2499): Probable monothiol glutaredoxin ydhD
